Proposed pathway for dehydrophos biosynthesis (a), and the portion of the serine biosynthetic pathway that bears structural similarity to step V, VI, and VII of the proposed pathway (b)
Molecular Cloning and Heterologous Expression of the Dehydrophos Biosynthetic Gene Cluster. Benjamin T. Circello, et al. Chem Biol. ;17(4):402-411. PMC2888486, F6

Proposed pathway for dehydrophos biosynthesis (a), and the portion of the serine biosynthetic pathway that bears structural similarity to step V, VI, and VII of the proposed pathway (b). Broken arrows indicate hypothetical reactions. OP-EP = 1-oxo-2-phosphorylethylphosphonate.
